Pathway figure: Liver Kinase B1 Links Macrophage Metabolism Sensing and Atherosclerosis
Paper: Liver Kinase B1 Links Macrophage Metabolism Sensing and Atherosclerosis. Vishal Kothari, et al. Circ Res. ;121(9):1024-1026. PMC5679459, Figure 1

Caption: In the atherosclerotic lesion, in areas where nutrients are sufficient, increased inflammatory mediators and modified LDL cause reduced LKB1 levels through LKB1 degradation in macrophages. Loss of LKB1 in turn reduces serine phosphorylation (p-S53) and subsequent lysosomal degradation of scavenger receptor A (SRA), which associate with increased uptake of modified lipoproteins, increased foam cell formation, and increased inflammatory activation of macrophages in response to inflammatory mediators. Inflammatory mediators also increase glycolysis and downstream metabolic processes required for the macrophage to mount a full immune response. In a nutrient deprived state, on the other hand, glycolysis and levels of glycolytic intermediated are low, and the LKB1 pathway is activated to preserve cellular energy. The cell is impaired in its ability to respond to inflammatory stimuli. LKB1 thus may act as a rheostat to allow the lesional macrophage to respond appropriately depending on its nutritional state.
